Reaction: H(+) + ATP + 2,4-substituted-furan phosphate + NADPH = ADP + NADP(+) + 4-(hydroxymethyl)-2-furancarboxaldehyde phosphate + phosphate
Mass and charge balanced.
Compounds:
- H(+) (MNXM1; mnx:PROTON), H, charge 1, SMILES [H+]
- ATP (MNXM3; chebi:30616), C10H12N5O13P3, charge -4, SMILES NC1=NC=NC2=C1N=CN2[C@@H]1O[C@H](COP(=O)([O-])OP(=O)([O-])OP(=O)([O-])[O-])[C@@H](O)[C@H]1O
- 2,4-substituted-furan phosphate (MNXM468736; seedM:cpd24812), C6H4O7P, charge -3, SMILES O=C([O-])C1=CC(COP(=O)([O-])[O-])=CO1
- NADPH (MNXM738702; chebi:57783), C21H26N7O17P3, charge -4, SMILES NC(=O)C1=CN([C@@H]2O[C@H](COP(=O)([O-])OP(=O)([O-])OC[C@H]3O[C@@H](N4C=NC5=C4N=CN=C5N)[C@H](OP(=O)([O-])[O-])[C@@H]3O)[C@@H](O)[C@H]2O)C=CC1
- ADP (MNXM40333; chebi:456216), C10H12N5O10P2, charge -3, SMILES NC1=NC=NC2=C1N=CN2[C@@H]1O[C@H](COP(=O)([O-])OP(=O)([O-])[O-])[C@@H](O)[C@H]1O
- NADP(+) (MNXM5; chebi:58349), C21H25N7O17P3, charge -3, SMILES NC(=O)C1=CC=C[N+]([C@@H]2O[C@H](COP(=O)([O-])OP(=O)([O-])OC[C@H]3O[C@@H](N4C=NC5=C4N=CN=C5N)[C@H](OP(=O)([O-])[O-])[C@@H]3O)[C@@H](O)[C@H]2O)=C1
- 4-(hydroxymethyl)-2-furancarboxaldehyde phosphate (MNXM9823; chebi:83407), C6H5O6P, charge -2, SMILES O=CC1=CC(COP(=O)([O-])[O-])=CO1
- phosphate (MNXM9; chebi:43474), HO4P, charge -2, SMILES [H]OP(=O)([O-])[O-]

The same reaction in each source database:
- ModelSEED: ATP + NADPH + H+ + 2,4-substituted-furan phosphate = NADP + ADP + Phosphate + 2-furaldehyde phosphate

Names: RXN-8118.c.metaexp.NADP_NADPH

Source identifiers: ModelSEED rxn37347
MetaNetX MNXR182282
